Regulon: IscR regulon
Organism: Acinetobacter baumannii AB0057
Source: RegPrecise 3
Regulator type: Transcription factor
Regulation mode: activator (repressor)
Size: 7 genes in 1 operons
Method: comparative genomics reconstruction; positions are relative to the first gene's start codon
Biological process: Iron-sulfur cluster biogenesis
Effector: Iron-sulfur cluster redox state
Regulator family: Rrf2
Regulator locus tag: AB57_1857
Regulog: IscR - Moraxellaceae

Regulated operons:
- iscR-iscS-iscU-iscA-hscB-hscA-fdx. Site: AAACTTGACTATTTTAGTCGGGATT at -66 (score 8.2). Genes: iscR (AB57_1857): Iron-sulfur cluster regulator IscR; iscS (AB57_1856): Cysteine desulfurase (EC 2.8.1.7), IscS subfamily; iscU (AB57_1855): Iron-sulfur cluster assembly scaffold protein IscU; iscA (AB57_1854): Iron binding protein IscA for iron-sulfur cluster assembly; hscB (AB57_1853): Chaperone protein HscB; hscA (AB57_1852): Chaperone protein HscA; fdx (AB57_1851): ferredoxin, 2Fe-2S type, ISC system.
